Adenosylcobalamin biosynthesis in Salmonella gallinarum (strain 287/91 / NCTC 13346)

Class: Cofactor biosynthesis

Member: Cobalt transport protein CbiN, gene cbiN (SG2047), UniProt B5RBL2
  Location: Cell inner membrane; Multi-pass membrane protein
  Function: Part of the energy-coupling factor (ECF) transporter complex CbiMNOQ involved in cobalt import.
  Evidence for the pathway: by sequence model
Member: Cobyric acid synthase, gene cobQ (SG2043), UniProt B5RBK9
  Function: Catalyzes amidations at positions B, D, E, and G on adenosylcobyrinic A,C-diamide. NH(2) groups are provided by glutamine, and one molecule of ATP is hydrogenolyzed for each amidation.
  Evidence for the pathway: by sequence model

Sub-pathway: adenosylcobalamin from cob(II)yrinate a,c-diamide
Step 7 of 7: Adenosylcobinamide-GDP ribazoletransferase, gene cobS (SG2041), UniProt B5RBK7, EC 2.7.8.26
  alpha-ribazole + adenosylcob(III)inamide-GDP = adenosylcob(III)alamin + GMP + H(+) [RHEA:16049]
  alpha-ribazole 5'-phosphate + adenosylcob(III)inamide-GDP = adenosylcob(III)alamin 5'-phosphate + GMP + H(+) [RHEA:23560]
  Cofactors: Mg(2+)
  Location: Cell inner membrane; Multi-pass membrane protein
  Evidence for the pathway: by sequence model

Sub-pathway: precorrin-2 from uroporphyrinogen III
Step 1 of 1: Siroheme synthase, gene cysG (SG3962), UniProt B5R7N6, EC 2.1.1.107, 1.3.1.76, 4.99.1.4
  uroporphyrinogen III + 2 S-adenosyl-L-methionine = precorrin-2 + 2 S-adenosyl-L-homocysteine + H(+) [RHEA:32459]
  precorrin-2 + NAD(+) = sirohydrochlorin + NADH + 2 H(+) [RHEA:15613]
  siroheme + 2 H(+) = sirohydrochlorin + Fe(2+) [RHEA:24360]
  Function: Multifunctional enzyme that catalyzes the SAM-dependent methylations of uroporphyrinogen III at position C-2 and C-7 to form precorrin-2 via precorrin-1. Then it catalyzes the NAD-dependent ring dehydrogenation of precorrin-2 to yield sirohydrochlorin. Finally, it catalyzes the ferrochelation of sirohydrochlorin to yield siroheme.
  Evidence for the pathway: by sequence model

Sub-pathway: sirohydrochlorin from precorrin-2
Step 1 of 1: Siroheme synthase, gene cysG (SG3962), UniProt B5R7N6, EC 2.1.1.107, 1.3.1.76, 4.99.1.4
  uroporphyrinogen III + 2 S-adenosyl-L-methionine = precorrin-2 + 2 S-adenosyl-L-homocysteine + H(+) [RHEA:32459]
  precorrin-2 + NAD(+) = sirohydrochlorin + NADH + 2 H(+) [RHEA:15613]
  siroheme + 2 H(+) = sirohydrochlorin + Fe(2+) [RHEA:24360]
  Function: Multifunctional enzyme that catalyzes the SAM-dependent methylations of uroporphyrinogen III at position C-2 and C-7 to form precorrin-2 via precorrin-1. Then it catalyzes the NAD-dependent ring dehydrogenation of precorrin-2 to yield sirohydrochlorin. Finally, it catalyzes the ferrochelation of sirohydrochlorin to yield siroheme.
  Evidence for the pathway: by sequence model
